Organism: Arabidopsis thaliana (Mouse-ear cress)

Member: Flavone 3'-O-methyltransferase 1, gene OMT1 (At5g54160), UniProt Q9FK25, EC 2.1.1.42, 2.1.1.4, 2.1.1.68, 2.1.1.-
  a 3'-hydroxyflavone + S-adenosyl-L-methionine = a 3'-methoxyflavone + S-adenosyl-L-homocysteine + H(+) [RHEA:55332] PMID:12777055
  N-acetylserotonin + S-adenosyl-L-methionine = melatonin + S-adenosyl-L-homocysteine + H(+) [RHEA:15573] PMID:25039887, PMID:25250906
  (E)-caffeate + S-adenosyl-L-methionine = (E)-ferulate + S-adenosyl-L-homocysteine + H(+) [RHEA:20225] PMID:12777055
  quercetin + S-adenosyl-L-methionine = isorhamnetin + S-adenosyl-L-homocysteine + H(+) [RHEA:60944] PMID:10700397
  serotonin + S-adenosyl-L-methionine = 5-methoxytryptamine + S-adenosyl-L-homocysteine + H(+) [RHEA:75271] PMID:25250906
  Regulation: Does not require magnesium. Completely inhibited by 5 mM of either NiSO4 or p-chloromercuribenzoate (pCMB). Acetylserotonin O-methyltransferase activity is inhibited by caffeate (PubMed:25039887).
  Location: Cytoplasm. Nucleus

Pathway: quercetin degradation (flavonoid metabolism) in Arabidopsis thaliana (Mouse-ear cress).
